Pathway figure: Outline of the major phases of plant immune responses
Paper: Diversification of defensins and NLRs in Arabidopsis species by different evolutionary mechanisms. Mariana Mondragón-Palomino, et al. BMC Evol Biol. 2017;17:255. PMC5731061, Fig. 1

Caption: Outline of the major phases of plant immune responses. Pathogen detection can take place through direct interactions between pathogen-associated molecular patterns (PAMPs) and transmembrane receptor-like kinases RLKs or pathogen effectors and intracellular NLRs (CNLs and TNLs). After detection CNLs and TNLs trigger different signaling pathways: the pathway activated by PAMP binding involves a cascade of mitogen-activated protein kinases (MAPKs) and activation of WRKY transcription factors. A second pathway is activated by cytoplasmic proteins EDS1, PAD4, NDR1 and salicylic acid (SA). Both pattern triggered immunity (PTI) and effector triggered immunity (ETI) pathways result in a response where pathogenesis-related (PR) genes are upregulated. These include genes encoding defensins, chitinases, β-1,3-glucanases, protease inhibitors and lipid transfer proteins. As an example, transportation and secretion of defensins, which like other PR proteins have pathogen-killing activity, is indicated
